DHX9-TOP2A complex
Homo sapiens, CORUM

RNA helicase A (DHX9) directly interacts with double-stranded nucleic acids and assembles complexes with topoisomerase 2A (TOP2A). Binding of RNA helicase A to closed circular dsDNA stimulates the relaxation reaction catalyzed by topoisomerase 2A. Topoisomerase 2A suppresses the helicase activity of RNA helicase A.

Functions: nucleus; DNA duplex unwinding
Cell line: HeLa cells
Purification: coimmunoprecipitation; electrophoretic mobility shift assay
Reference: PMID 12711669

Subunits (2):
- TOP2A (DNA topoisomerase II alpha): DNA topoisomerase 2-alpha
- DHX9 (DExH-box helicase 9): ATP-dependent RNA helicase A
